Regulon: SahR regulon
Organism: Desulfovibrio desulfuricans G20
Source: RegPrecise 3
Regulator type: Transcription factor
Regulation mode: repressor
Size: 8 genes in 5 operons
Method: comparative genomics reconstruction; positions are relative to the first gene's start codon
Biological process: Methionine metabolism
Effector: S-adenosylhomocysteine
Regulator family: ArsR
Regulator locus tag: Dde_3135
Regulog: SahR - Desulfovibrionales

Regulated operons:
Operon panC-Dde_1497-metK
  Site: ATATGCGGATACATTGATAT at -18 (score 5.9)
  panC (Dde_1498): Pantoate--beta-alanine ligase (EC 6.3.2.1)
  Dde_1497: Uncharacterized conserved protein
  metK (Dde_1496): S-adenosylmethionine synthetase (EC 2.5.1.6)
Operon sahR-ahcY
  Site: ACATCAACTTTTCTTGATTC at 63 (score 5.3)
  sahR (Dde_3135): Predicted regulator of methionine metabolism, ArsR family
  ahcY (Dde_3134): Adenosylhomocysteinase (EC 3.3.1.1)
Operon metE
  Site: ATATTGATGAATCTTGATAT at -293 (score 4.4)
  metE (Dde_2328): 5-methyltetrahydropteroyltriglutamate--homocysteine methyltransferase (EC 2.1.1.14)
Operon metF
  Sites: ATATTACAATAGGTCGATAT at -69 (score 4.5); ATATAAGGCTATCTTGATAT at -45 (score 6.2)
  metF (Dde_2525): 5,10-methylenetetrahydrofolate reductase (EC 1.5.1.20)
Operon metT
  Site: TTATCAACTTAGTTTGATAT at -131 (score 5.7)
  metT (Dde_2476): Methionine transporter MetT
